Enzyme Inhibitors (part 5 of 9)
Homo sapiens, Comparative Toxicogenomics Database, MeSH D004791

- [Enzyme Inhibitors results in decreased activity of OGA protein] which results in increased O-linked glycosylation of MDH1 protein (PMID 23301498)
- [Enzyme Inhibitors results in decreased activity of OGA protein] which results in increased O-linked glycosylation of MDH2 protein (PMID 23301498)
- [Enzyme Inhibitors results in decreased activity of OGA protein] which results in increased O-linked glycosylation of MEAK7 protein (PMID 23301498)
- [Enzyme Inhibitors results in decreased activity of OGA protein] which results in increased O-linked glycosylation of MECP2 protein (PMID 23301498)
- [Enzyme Inhibitors results in decreased activity of OGA protein] which results in increased O-linked glycosylation of MED1 protein (PMID 23301498)
- [Enzyme Inhibitors results in decreased activity of OGA protein] which results in increased O-linked glycosylation of MED15 protein (PMID 23301498)
- [Enzyme Inhibitors results in decreased activity of OGA protein] which results in increased O-linked glycosylation of MED26 protein (PMID 23301498)
- [Enzyme Inhibitors results in decreased activity of OGA protein] which results in increased O-linked glycosylation of MEIS1 protein (PMID 23301498)
- [Enzyme Inhibitors results in decreased activity of OGA protein] which results in increased O-linked glycosylation of MEPCE protein (PMID 23301498)
- [Enzyme Inhibitors results in decreased activity of OGA protein] which results in increased O-linked glycosylation of METTL11A protein (PMID 23301498)
- [Enzyme Inhibitors results in decreased activity of OGA protein] which results in increased O-linked glycosylation of METTL13 protein (PMID 23301498)
- [Enzyme Inhibitors results in decreased activity of OGA protein] which results in increased O-linked glycosylation of METTL16 protein (PMID 23301498)
- [Enzyme Inhibitors results in decreased activity of OGA protein] which results in increased O-linked glycosylation of METTL2B protein (PMID 23301498)
- [Enzyme Inhibitors results in decreased activity of OGA protein] which results in increased O-linked glycosylation of MGA protein (PMID 23301498)
- [Enzyme Inhibitors results in decreased activity of OGA protein] which results in increased O-linked glycosylation of MGME1 protein (PMID 23301498)
- [Enzyme Inhibitors results in decreased activity of OGA protein] which results in increased O-linked glycosylation of MIA3 protein (PMID 23301498)
- [Enzyme Inhibitors results in decreased activity of OGA protein] which results in increased O-linked glycosylation of MICALL1 protein (PMID 23301498)
- [Enzyme Inhibitors results in decreased activity of OGA protein] which results in increased O-linked glycosylation of MIF protein (PMID 23301498)
- [Enzyme Inhibitors results in decreased activity of OGA protein] which results in increased O-linked glycosylation of MIS12 protein (PMID 23301498)
- [Enzyme Inhibitors results in decreased activity of OGA protein] which results in increased O-linked glycosylation of MKI67 protein (PMID 23301498)
- [Enzyme Inhibitors results in decreased activity of OGA protein] which results in increased O-linked glycosylation of MLLT6 protein (PMID 23301498)
- [Enzyme Inhibitors results in decreased activity of OGA protein] which results in increased O-linked glycosylation of MMAB protein (PMID 23301498)
- [Enzyme Inhibitors results in decreased activity of OGA protein] which results in increased O-linked glycosylation of MMS19 protein (PMID 23301498)
- [Enzyme Inhibitors results in decreased activity of OGA protein] which results in increased O-linked glycosylation of MPST protein (PMID 23301498)
- [Enzyme Inhibitors results in decreased activity of OGA protein] which results in increased O-linked glycosylation of MRM3 protein (PMID 23301498)
- [Enzyme Inhibitors results in decreased activity of OGA protein] which results in increased O-linked glycosylation of MRPL10 protein (PMID 23301498)
- [Enzyme Inhibitors results in decreased activity of OGA protein] which results in increased O-linked glycosylation of MRPL24 protein (PMID 23301498)
- [Enzyme Inhibitors results in decreased activity of OGA protein] which results in increased O-linked glycosylation of MRPL37 protein (PMID 23301498)
- [Enzyme Inhibitors results in decreased activity of OGA protein] which results in increased O-linked glycosylation of MRPL39 protein (PMID 23301498)
- [Enzyme Inhibitors results in decreased activity of OGA protein] which results in increased O-linked glycosylation of MRPL4 protein (PMID 23301498)
- [Enzyme Inhibitors results in decreased activity of OGA protein] which results in increased O-linked glycosylation of MRPL44 protein (PMID 23301498)
- [Enzyme Inhibitors results in decreased activity of OGA protein] which results in increased O-linked glycosylation of MRPL50 protein (PMID 23301498)
- [Enzyme Inhibitors results in decreased activity of OGA protein] which results in increased O-linked glycosylation of MRPL58 protein (PMID 23301498)
- [Enzyme Inhibitors results in decreased activity of OGA protein] which results in increased O-linked glycosylation of MRPS12 protein (PMID 23301498)
- [Enzyme Inhibitors results in decreased activity of OGA protein] which results in increased O-linked glycosylation of MRPS14 protein (PMID 23301498)
- [Enzyme Inhibitors results in decreased activity of OGA protein] which results in increased O-linked glycosylation of MRPS27 protein (PMID 23301498)
- [Enzyme Inhibitors results in decreased activity of OGA protein] which results in increased O-linked glycosylation of MRPS35 protein (PMID 23301498)
- [Enzyme Inhibitors results in decreased activity of OGA protein] which results in increased O-linked glycosylation of MRPS6 protein (PMID 23301498)
- [Enzyme Inhibitors results in decreased activity of OGA protein] which results in increased O-linked glycosylation of MSH2 protein (PMID 23301498)
- [Enzyme Inhibitors results in decreased activity of OGA protein] which results in increased O-linked glycosylation of MSH6 protein (PMID 23301498)
- [Enzyme Inhibitors results in decreased activity of OGA protein] which results in increased O-linked glycosylation of MSL1 protein (PMID 23301498)
- [Enzyme Inhibitors results in decreased activity of OGA protein] which results in increased O-linked glycosylation of MTA2 protein (PMID 23301498)
- [Enzyme Inhibitors results in decreased activity of OGA protein] which results in increased O-linked glycosylation of MTAP protein (PMID 23301498)
- [Enzyme Inhibitors results in decreased activity of OGA protein] which results in increased O-linked glycosylation of MTCL2 protein (PMID 23301498)
- [Enzyme Inhibitors results in decreased activity of OGA protein] which results in increased O-linked glycosylation of MTCP1 protein (PMID 23301498)
- [Enzyme Inhibitors results in decreased activity of OGA protein] which results in increased O-linked glycosylation of MTFR1L protein (PMID 23301498)
- [Enzyme Inhibitors results in decreased activity of OGA protein] which results in increased O-linked glycosylation of MTHFD1 protein (PMID 23301498)
- [Enzyme Inhibitors results in decreased activity of OGA protein] which results in increased O-linked glycosylation of MTHFD1L protein (PMID 23301498)
- [Enzyme Inhibitors results in decreased activity of OGA protein] which results in increased O-linked glycosylation of MTMR1 protein (PMID 23301498)
- [Enzyme Inhibitors results in decreased activity of OGA protein] which results in increased O-linked glycosylation of MTPN protein (PMID 23301498)
- [Enzyme Inhibitors results in decreased activity of OGA protein] which results in increased O-linked glycosylation of MVD protein (PMID 23301498)
- [Enzyme Inhibitors results in decreased activity of OGA protein] which results in increased O-linked glycosylation of MYBBP1A protein (PMID 23301498)
- [Enzyme Inhibitors results in decreased activity of OGA protein] which results in increased O-linked glycosylation of MYH10 protein (PMID 23301498)
- [Enzyme Inhibitors results in decreased activity of OGA protein] which results in increased O-linked glycosylation of MYH9 protein (PMID 23301498)
- [Enzyme Inhibitors results in decreased activity of OGA protein] which results in increased O-linked glycosylation of MYL6 protein (PMID 23301498)
- [Enzyme Inhibitors results in decreased activity of OGA protein] which results in increased O-linked glycosylation of MYO18B protein (PMID 23301498)
- [Enzyme Inhibitors results in decreased activity of OGA protein] which results in increased O-linked glycosylation of MYO5B protein (PMID 23301498)
- [Enzyme Inhibitors results in decreased activity of OGA protein] which results in increased O-linked glycosylation of NAA15 protein (PMID 23301498)
- [Enzyme Inhibitors results in decreased activity of OGA protein] which results in increased O-linked glycosylation of NAA25 protein (PMID 23301498)
- [Enzyme Inhibitors results in decreased activity of OGA protein] which results in increased O-linked glycosylation of NAA30 protein (PMID 23301498)
- [Enzyme Inhibitors results in decreased activity of OGA protein] which results in increased O-linked glycosylation of NAA40 protein (PMID 23301498)
- [Enzyme Inhibitors results in decreased activity of OGA protein] which results in increased O-linked glycosylation of NACC1 protein (PMID 23301498)
- [Enzyme Inhibitors results in decreased activity of OGA protein] which results in increased O-linked glycosylation of NAF1 protein (PMID 23301498)
- [Enzyme Inhibitors results in decreased activity of OGA protein] which results in increased O-linked glycosylation of NANS protein (PMID 23301498)
- [Enzyme Inhibitors results in decreased activity of OGA protein] which results in increased O-linked glycosylation of NAP1L1 protein (PMID 23301498)
- [Enzyme Inhibitors results in decreased activity of OGA protein] which results in increased O-linked glycosylation of NARS1 protein (PMID 23301498)
- [Enzyme Inhibitors results in decreased activity of OGA protein] which results in increased O-linked glycosylation of NASP protein (PMID 23301498)
- [Enzyme Inhibitors results in decreased activity of OGA protein] which results in increased O-linked glycosylation of NBN protein (PMID 23301498)
- [Enzyme Inhibitors results in decreased activity of OGA protein] which results in increased O-linked glycosylation of NCAPD2 protein (PMID 23301498)
- [Enzyme Inhibitors results in decreased activity of OGA protein] which results in increased O-linked glycosylation of NCAPD3 protein (PMID 23301498)
- [Enzyme Inhibitors results in decreased activity of OGA protein] which results in increased O-linked glycosylation of NCAPG protein (PMID 23301498)
- [Enzyme Inhibitors results in decreased activity of OGA protein] which results in increased O-linked glycosylation of NCAPH protein (PMID 23301498)
- [Enzyme Inhibitors results in decreased activity of OGA protein] which results in increased O-linked glycosylation of NCBP1 protein (PMID 23301498)
- [Enzyme Inhibitors results in decreased activity of OGA protein] which results in increased O-linked glycosylation of NCDN protein (PMID 23301498)
- [Enzyme Inhibitors results in decreased activity of OGA protein] which results in increased O-linked glycosylation of NCKIPSD protein (PMID 23301498)
- [Enzyme Inhibitors results in decreased activity of OGA protein] which results in increased O-linked glycosylation of NCL protein (PMID 23301498)
- [Enzyme Inhibitors results in decreased activity of OGA protein] which results in increased O-linked glycosylation of NCOA5 protein (PMID 23301498)
- [Enzyme Inhibitors results in decreased activity of OGA protein] which results in increased O-linked glycosylation of NCOA6 protein (PMID 23301498)
- [Enzyme Inhibitors results in decreased activity of OGA protein] which results in increased O-linked glycosylation of NCOR1 protein (PMID 23301498)
- [Enzyme Inhibitors results in decreased activity of OGA protein] which results in increased O-linked glycosylation of NDE1 protein (PMID 23301498)
- [Enzyme Inhibitors results in decreased activity of OGA protein] which results in increased O-linked glycosylation of NDRG1 protein (PMID 23301498)
- [Enzyme Inhibitors results in decreased activity of OGA protein] which results in increased O-linked glycosylation of NDRG3 protein (PMID 23301498)
- [Enzyme Inhibitors results in decreased activity of OGA protein] which results in increased O-linked glycosylation of NDUFAF4 protein (PMID 23301498)
- [Enzyme Inhibitors results in decreased activity of OGA protein] which results in increased O-linked glycosylation of NECAP2 protein (PMID 23301498)
- [Enzyme Inhibitors results in decreased activity of OGA protein] which results in increased O-linked glycosylation of NEDD4 protein (PMID 23301498)
- [Enzyme Inhibitors results in decreased activity of OGA protein] which results in increased O-linked glycosylation of NEFL protein (PMID 23301498)
- [Enzyme Inhibitors results in decreased activity of OGA protein] which results in increased O-linked glycosylation of NEFM protein (PMID 23301498)
- [Enzyme Inhibitors results in decreased activity of OGA protein] which results in increased O-linked glycosylation of NEK9 protein (PMID 23301498)
- [Enzyme Inhibitors results in decreased activity of OGA protein] which results in increased O-linked glycosylation of NELFA protein (PMID 23301498)
- [Enzyme Inhibitors results in decreased activity of OGA protein] which results in increased O-linked glycosylation of NELFE protein (PMID 23301498)
- [Enzyme Inhibitors results in decreased activity of OGA protein] which results in increased O-linked glycosylation of NFKBIE protein (PMID 23301498)
- [Enzyme Inhibitors results in decreased activity of OGA protein] which results in increased O-linked glycosylation of NFRKB protein (PMID 23301498)
- [Enzyme Inhibitors results in decreased activity of OGA protein] which results in increased O-linked glycosylation of NFYA protein (PMID 23301498)
- [Enzyme Inhibitors results in decreased activity of OGA protein] which results in increased O-linked glycosylation of NHEJ1 protein (PMID 23301498)
- [Enzyme Inhibitors results in decreased activity of OGA protein] which results in increased O-linked glycosylation of NHERF1 protein (PMID 23301498)
- [Enzyme Inhibitors results in decreased activity of OGA protein] which results in increased O-linked glycosylation of NHLRC2 protein (PMID 23301498)
- [Enzyme Inhibitors results in decreased activity of OGA protein] which results in increased O-linked glycosylation of NHP2 protein (PMID 23301498)
- [Enzyme Inhibitors results in decreased activity of OGA protein] which results in increased O-linked glycosylation of NIFK protein (PMID 23301498)
- [Enzyme Inhibitors results in decreased activity of OGA protein] which results in increased O-linked glycosylation of NIPBL protein (PMID 23301498)
- [Enzyme Inhibitors results in decreased activity of OGA protein] which results in increased O-linked glycosylation of NIT1 protein (PMID 23301498)
- [Enzyme Inhibitors results in decreased activity of OGA protein] which results in increased O-linked glycosylation of NKAP protein (PMID 23301498)
- [Enzyme Inhibitors results in decreased activity of OGA protein] which results in increased O-linked glycosylation of NKRF protein (PMID 23301498)
- [Enzyme Inhibitors results in decreased activity of OGA protein] which results in increased O-linked glycosylation of NME1 protein (PMID 23301498)
- [Enzyme Inhibitors results in decreased activity of OGA protein] which results in increased O-linked glycosylation of NME1-NME2 protein (PMID 23301498)
- [Enzyme Inhibitors results in decreased activity of OGA protein] which results in increased O-linked glycosylation of NME3 protein (PMID 23301498)
- [Enzyme Inhibitors results in decreased activity of OGA protein] which results in increased O-linked glycosylation of NMT1 protein (PMID 23301498)
- [Enzyme Inhibitors results in decreased activity of OGA protein] which results in increased O-linked glycosylation of NOL11 protein (PMID 23301498)
- [Enzyme Inhibitors results in decreased activity of OGA protein] which results in increased O-linked glycosylation of NOL6 protein (PMID 23301498)
- [Enzyme Inhibitors results in decreased activity of OGA protein] which results in increased O-linked glycosylation of NOL7 protein (PMID 23301498)
- [Enzyme Inhibitors results in decreased activity of OGA protein] which results in increased O-linked glycosylation of NOL8 protein (PMID 23301498)
- [Enzyme Inhibitors results in decreased activity of OGA protein] which results in increased O-linked glycosylation of NOL9 protein (PMID 23301498)
- [Enzyme Inhibitors results in decreased activity of OGA protein] which results in increased O-linked glycosylation of NONO protein (PMID 23301498)
- [Enzyme Inhibitors results in decreased activity of OGA protein] which results in increased O-linked glycosylation of NOP10 protein (PMID 23301498)
- [Enzyme Inhibitors results in decreased activity of OGA protein] which results in increased O-linked glycosylation of NOP16 protein (PMID 23301498)
- [Enzyme Inhibitors results in decreased activity of OGA protein] which results in increased O-linked glycosylation of NOP53 protein (PMID 23301498)
- [Enzyme Inhibitors results in decreased activity of OGA protein] which results in increased O-linked glycosylation of NOP56 protein (PMID 23301498)
- [Enzyme Inhibitors results in decreased activity of OGA protein] which results in increased O-linked glycosylation of NOP58 protein (PMID 23301498)
- [Enzyme Inhibitors results in decreased activity of OGA protein] which results in increased O-linked glycosylation of NOSIP protein (PMID 23301498)
- [Enzyme Inhibitors results in decreased activity of OGA protein] which results in increased O-linked glycosylation of NPEPPS protein (PMID 23301498)
- [Enzyme Inhibitors results in decreased activity of OGA protein] which results in increased O-linked glycosylation of NPHP3 protein (PMID 23301498)
- [Enzyme Inhibitors results in decreased activity of OGA protein] which results in increased O-linked glycosylation of NPM1 protein (PMID 23301498)
- [Enzyme Inhibitors results in decreased activity of OGA protein] which results in increased O-linked glycosylation of NPM3 protein (PMID 23301498)
- [Enzyme Inhibitors results in decreased activity of OGA protein] which results in increased O-linked glycosylation of NPTN protein (PMID 23301498)
- [Enzyme Inhibitors results in decreased activity of OGA protein] which results in increased O-linked glycosylation of NRDC protein (PMID 23301498)
- [Enzyme Inhibitors results in decreased activity of OGA protein] which results in increased O-linked glycosylation of NRF1 protein (PMID 23301498)
- [Enzyme Inhibitors results in decreased activity of OGA protein] which results in increased O-linked glycosylation of NSL1 protein (PMID 23301498)
- [Enzyme Inhibitors results in decreased activity of OGA protein] which results in increased O-linked glycosylation of NSMCE3 protein (PMID 23301498)
- [Enzyme Inhibitors results in decreased activity of OGA protein] which results in increased O-linked glycosylation of NSRP1 protein (PMID 23301498)
- [Enzyme Inhibitors results in decreased activity of OGA protein] which results in increased O-linked glycosylation of NSUN2 protein (PMID 23301498)
- [Enzyme Inhibitors results in decreased activity of OGA protein] which results in increased O-linked glycosylation of NSUN5 protein (PMID 23301498)
- [Enzyme Inhibitors results in decreased activity of OGA protein] which results in increased O-linked glycosylation of NT5DC1 protein (PMID 23301498)
- [Enzyme Inhibitors results in decreased activity of OGA protein] which results in increased O-linked glycosylation of NT5DC2 protein (PMID 23301498)
- [Enzyme Inhibitors results in decreased activity of OGA protein] which results in increased O-linked glycosylation of NT5DC3 protein (PMID 23301498)
- [Enzyme Inhibitors results in decreased activity of OGA protein] which results in increased O-linked glycosylation of NTPCR protein (PMID 23301498)
- [Enzyme Inhibitors results in decreased activity of OGA protein] which results in increased O-linked glycosylation of NUB1 protein (PMID 23301498)
- [Enzyme Inhibitors results in decreased activity of OGA protein] which results in increased O-linked glycosylation of NUDC protein (PMID 23301498)
- [Enzyme Inhibitors results in decreased activity of OGA protein] which results in increased O-linked glycosylation of NUDCD1 protein (PMID 23301498)
- [Enzyme Inhibitors results in decreased activity of OGA protein] which results in increased O-linked glycosylation of NUDT10 protein (PMID 23301498)
- [Enzyme Inhibitors results in decreased activity of OGA protein] which results in increased O-linked glycosylation of NUDT16L1 protein (PMID 23301498)
- [Enzyme Inhibitors results in decreased activity of OGA protein] which results in increased O-linked glycosylation of NUDT9 protein (PMID 23301498)
- [Enzyme Inhibitors results in decreased activity of OGA protein] which results in increased O-linked glycosylation of NUFIP2 protein (PMID 23301498)
- [Enzyme Inhibitors results in decreased activity of OGA protein] which results in increased O-linked glycosylation of NUMA1 protein (PMID 23301498)
- [Enzyme Inhibitors results in decreased activity of OGA protein] which results in increased O-linked glycosylation of NUP107 protein (PMID 23301498)
- [Enzyme Inhibitors results in decreased activity of OGA protein] which results in increased O-linked glycosylation of NUP153 protein (PMID 23301498)
- [Enzyme Inhibitors results in decreased activity of OGA protein] which results in increased O-linked glycosylation of NUP155 protein (PMID 23301498)
- [Enzyme Inhibitors results in decreased activity of OGA protein] which results in increased O-linked glycosylation of NUP214 protein (PMID 23301498)
- [Enzyme Inhibitors results in decreased activity of OGA protein] which results in increased O-linked glycosylation of NUP35 protein (PMID 23301498)
- [Enzyme Inhibitors results in decreased activity of OGA protein] which results in increased O-linked glycosylation of NUP50 protein (PMID 23301498)
- [Enzyme Inhibitors results in decreased activity of OGA protein] which results in increased O-linked glycosylation of NUP54 protein (PMID 23301498)
- [Enzyme Inhibitors results in decreased activity of OGA protein] which results in increased O-linked glycosylation of NUP62 protein (PMID 23301498)
- [Enzyme Inhibitors results in decreased activity of OGA protein] which results in increased O-linked glycosylation of NUP85 protein (PMID 23301498)
- [Enzyme Inhibitors results in decreased activity of OGA protein] which results in increased O-linked glycosylation of NUP88 protein (PMID 23301498)
- [Enzyme Inhibitors results in decreased activity of OGA protein] which results in increased O-linked glycosylation of NUP98 protein (PMID 23301498)
- [Enzyme Inhibitors results in decreased activity of OGA protein] which results in increased O-linked glycosylation of NVL protein (PMID 23301498)
- [Enzyme Inhibitors results in decreased activity of OGA protein] which results in increased O-linked glycosylation of OCIAD1 protein (PMID 23301498)
- [Enzyme Inhibitors results in decreased activity of OGA protein] which results in increased O-linked glycosylation of OGFR protein (PMID 23301498)
- [Enzyme Inhibitors results in decreased activity of OGA protein] which results in increased O-linked glycosylation of OGT protein (PMID 23301498)
- [Enzyme Inhibitors results in decreased activity of OGA protein] which results in increased O-linked glycosylation of OLA1 protein (PMID 23301498)
- [Enzyme Inhibitors results in decreased activity of OGA protein] which results in increased O-linked glycosylation of ORC3 protein (PMID 23301498)
- [Enzyme Inhibitors results in decreased activity of OGA protein] which results in increased O-linked glycosylation of OSBPL11 protein (PMID 23301498)
- [Enzyme Inhibitors results in decreased activity of OGA protein] which results in increased O-linked glycosylation of OSBPL9 protein (PMID 23301498)
- [Enzyme Inhibitors results in decreased activity of OGA protein] which results in increased O-linked glycosylation of OSBP protein (PMID 23301498)
- [Enzyme Inhibitors results in decreased activity of OGA protein] which results in increased O-linked glycosylation of OTUB1 protein (PMID 23301498)
- [Enzyme Inhibitors results in decreased activity of OGA protein] which results in increased O-linked glycosylation of OTUD4 protein (PMID 23301498)
- [Enzyme Inhibitors results in decreased activity of OGA protein] which results in increased O-linked glycosylation of OTUD6B protein (PMID 23301498)
- [Enzyme Inhibitors results in decreased activity of OGA protein] which results in increased O-linked glycosylation of OTULIN protein (PMID 23301498)
- [Enzyme Inhibitors results in decreased activity of OGA protein] which results in increased O-linked glycosylation of OTX1 protein (PMID 23301498)
- [Enzyme Inhibitors results in decreased activity of OGA protein] which results in increased O-linked glycosylation of PA2G4 protein (PMID 23301498)
- [Enzyme Inhibitors results in decreased activity of OGA protein] which results in increased O-linked glycosylation of PABPC1 protein (PMID 23301498)
- [Enzyme Inhibitors results in decreased activity of OGA protein] which results in increased O-linked glycosylation of PABPC4 protein (PMID 23301498)
- [Enzyme Inhibitors results in decreased activity of OGA protein] which results in increased O-linked glycosylation of PAFAH1B2 protein (PMID 23301498)
- [Enzyme Inhibitors results in decreased activity of OGA protein] which results in increased O-linked glycosylation of PAICS protein (PMID 23301498)
- [Enzyme Inhibitors results in decreased activity of OGA protein] which results in increased O-linked glycosylation of PAIP1 protein (PMID 23301498)
- [Enzyme Inhibitors results in decreased activity of OGA protein] which results in increased O-linked glycosylation of PALM2AKAP2 protein (PMID 23301498)
- [Enzyme Inhibitors results in decreased activity of OGA protein] which results in increased O-linked glycosylation of PAPOLA protein (PMID 23301498)
- [Enzyme Inhibitors results in decreased activity of OGA protein] which results in increased O-linked glycosylation of PAPSS1 protein (PMID 23301498)
- [Enzyme Inhibitors results in decreased activity of OGA protein] which results in increased O-linked glycosylation of PARG protein (PMID 23301498)
- [Enzyme Inhibitors results in decreased activity of OGA protein] which results in increased O-linked glycosylation of PARK7 protein (PMID 23301498)
- [Enzyme Inhibitors results in decreased activity of OGA protein] which results in increased O-linked glycosylation of PARN protein (PMID 23301498)
- [Enzyme Inhibitors results in decreased activity of OGA protein] which results in increased O-linked glycosylation of PARP1 protein (PMID 23301498)
- [Enzyme Inhibitors results in decreased activity of OGA protein] which results in increased O-linked glycosylation of PATL1 protein (PMID 23301498)
- [Enzyme Inhibitors results in decreased activity of OGA protein] which results in increased O-linked glycosylation of PAXX protein (PMID 23301498)
- [Enzyme Inhibitors results in decreased activity of OGA protein] which results in increased O-linked glycosylation of PBK protein (PMID 23301498)
- [Enzyme Inhibitors results in decreased activity of OGA protein] which results in increased O-linked glycosylation of PBX1 protein (PMID 23301498)
- [Enzyme Inhibitors results in decreased activity of OGA protein] which results in increased O-linked glycosylation of PCBP1 protein (PMID 23301498)
- [Enzyme Inhibitors results in decreased activity of OGA protein] which results in increased O-linked glycosylation of PCBP2 protein (PMID 23301498)
- [Enzyme Inhibitors results in decreased activity of OGA protein] which results in increased O-linked glycosylation of PCM1 protein (PMID 23301498)
- [Enzyme Inhibitors results in decreased activity of OGA protein] which results in increased O-linked glycosylation of PCMT1 protein (PMID 23301498)
- [Enzyme Inhibitors results in decreased activity of OGA protein] which results in increased O-linked glycosylation of PCNA protein (PMID 23301498)
- [Enzyme Inhibitors results in decreased activity of OGA protein] which results in increased O-linked glycosylation of PCYT1A protein (PMID 23301498)
